BioModels BIOMD0000000198: Stone1996 - activation of soluble guanylate cyclase by nitric oxide

Organism: Bos taurus
Publication: PMID 8573563
Annotated as: GO:0007263, GO:0031282

Stone1996 - activation of soluble guanylate cyclase by nitric oxide
This features the two step binding of NO to soluble Guanylyl Cyclase as proposed by Stone JR, Marletta MA. Biochemistry (1996) 35(4):1093-9 . There is a fast step binding scheme and a slow step binding scheme. The difference lies in the binding of a NO to a non-heme site on sGC, which may not necessarily be the same site of binding during the initial binding. The rates have been directly used models.
This model is described in the article:
Spectral and kinetic studies on the activation of soluble guanylate cyclase by nitric oxide.
Stone JR, Marletta MA.
Biochemistry 1996 Jan; 35(4): 1093-1099
Abstract:
The soluble form of guanylate cyclase (sGC) is the only definitive receptor for the signaling agent nitric oxide (.NO). The enzyme is a heterodimer of homologous subunits in which each subunit binds 1 equiv of 5-coordinate high-spin heme. .NO increases the Vmax of sGC up to 400-fold and has previously been shown to bind to the heme to form a 5-coordinate complex. Using stopped-flow spectrophotometry, it is demonstrated that the binding of .NO to the heme of sGC is a complex process. .NO first binds to the heme to form a 6-coordinate nitrosyl complex, which then converts to a 5-coordinate nitrosyl complex through one of two ways. For 28 +/- 4% of the heme, the 6-coordinate nitrosyl complex rapidly (approximately 20 s-1) converts to the 5-coordinate complex. For the remaining 72 +/- 4% of the heme, the conversion of the 6-coordinate nitrosyl complex to a 5-coordinate nitrosyl complex is slow (0.1-1.0 s-1) and is dependent upon the interaction of .NO with an unidentified non-heme site on the protein. The heme (200 nM) was completely converted to the 5-coordinate state with as little as 500 nM .NO, and the equilibrium dissociation constant of .NO for activating the enzyme was determined to be < or = 250 nM. Gel-filtration analysis indicates that the binding of .NO to the heme has no effect on the native molecular mass of the protein. Correlation of electronic absorption spectra with activity measurements indicates that the 5-coordinate nitrosyl form of the enzyme is activated relative to the resting 5-coordinate ferrous form of the enzyme.

Compartments: cytosol (size 1) GO:0005829

Species
- NO: initial 0.5; fixed; CHEBI:16480; KEGG C00533
- sGCfast: initial 0.112; UniProt P19687 GUCY1A1; UniProt P16068 GUCY1B1
- NO_sGCfast: initial 0; CHEBI:16480; UniProt P19687 GUCY1A1; UniProt P16068 GUCY1B1
- NO_sGCfast_6coord: initial 0; CHEBI:16480; UniProt P19687 GUCY1A1; UniProt P16068 GUCY1B1
- NO_sGCfast_5coord: initial 0; CHEBI:16480; UniProt P19687 GUCY1A1; UniProt P16068 GUCY1B1
- sGCslow: initial 0.288; UniProt P19687 GUCY1A1; UniProt P16068 GUCY1B1
- NO_sGCslow: initial 0; CHEBI:16480; UniProt P19687 GUCY1A1; UniProt P16068 GUCY1B1
- NO_sGCslow_6coord: initial 0; CHEBI:16480; UniProt P19687 GUCY1A1; UniProt P16068 GUCY1B1
- NO_sGCslow_6coord_NO_int: initial 0; CHEBI:16480; UniProt P19687 GUCY1A1; UniProt P16068 GUCY1B1
- NO_sGCslow_5coord: initial 0; CHEBI:16480; UniProt P19687 GUCY1A1; UniProt P16068 GUCY1B1
- NO_sGC_5coord_tot: initial 0; CHEBI:16480; UniProt P16068 GUCY1B1; UniProt P19687 GUCY1A1
- sGC_inact_tot: initial 0; CHEBI:16480; UniProt P16068 GUCY1B1; UniProt P19687 GUCY1A1

Reactions
1. r1fast (non-covalent binding): NO + sGCfast <=> NO_sGCfast
   rate = cytosol * (k1 * NO * sGCfast - k2 * NO_sGCfast)
2. r2fast (conformational transition): NO_sGCfast => NO_sGCfast_6coord
   rate = k3 * cytosol * NO_sGCfast
3. r3fast (conformational transition): NO_sGCfast_6coord <=> NO_sGCfast_5coord
   rate = cytosol * (k4 * NO_sGCfast_6coord - k5 * NO_sGCfast_5coord)
4. r1slow (non-covalent binding): NO + sGCslow <=> NO_sGCslow
   rate = cytosol * (k6 * NO * sGCslow - k7 * NO_sGCslow)
5. r2slow (conformational transition): NO_sGCslow => NO_sGCslow_6coord
   rate = k8 * cytosol * NO_sGCslow
6. r3slow (non-covalent binding): NO + NO_sGCslow_6coord <=> NO_sGCslow_6coord_NO_int
   rate = cytosol * (k9 * NO * NO_sGCslow_6coord - k10 * NO_sGCslow_6coord_NO_int)
7. r4slow (conformational transition): NO_sGCslow_6coord_NO_int <=> NO_sGCslow_5coord
   rate = cytosol * (k11 * NO_sGCslow_6coord_NO_int - k12 * NO_sGCslow_5coord)

Rules and equations
- NO_sGC_5coord_tot = NO_sGCfast_5coord + NO_sGCslow_5coord
- sGC_inact_tot = sGCfast + NO_sGCfast + NO_sGCfast_6coord + sGCslow + NO_sGCslow + NO_sGCslow_6coord + NO_sGCslow_6coord_NO_int
- ext = e5c * (sGCfast + NO_sGCfast + sGCslow + NO_sGCslow) + e5c_NO * (NO_sGCfast_5coord + NO_sGCslow_5coord) + e6c_NO * (NO_sGCfast_6coord + NO_sGCslow_6coord + NO_sGCslow_6coord_NO_int)

Parameters
k1 = 700 litre 10^-6 mole^-1 second^-1; k2 = 800 second^-1; k3 = 850 second^-1; k4 = 20 second^-1; k5 = 0.2 second^-1; k6 = 700 litre 10^-6 mole^-1 second^-1; k7 = 800 second^-1; k8 = 850 second^-1; k9 = 5 litre 10^-6 mole^-1 second^-1; k10 = 25 second^-1; k11 = 1.6 second^-1; k12 = 0.02 second^-1
e5c (ext_5coord) = 0.11 litre 10^-6 mole^-1 10^-2 metre^-1; e5c_NO (ext_5coord_NO) = 0.025 litre 10^-6 mole^-1 10^-2 metre^-1; e6c_NO (ext_6coord_NO) = 0.064 litre 10^-6 mole^-1 10^-2 metre^-1